MNXR145847: 2 Oxoadipatelipoamde 2 oxidoreductase decarboxylating and acceptor succinylating

Reaction: (R)-lipoamide (MNXM1024) + 2-oxoadipate (MNXM263) = CO2 (MNXM13) + S-Glutaryldihydrolipoamide (MNXM740468)
Not balanced or not checked.
Compounds:
- (R)-lipoamide (MNXM1024; chebi:83094), C8H15NOS2, charge 0, SMILES NC(=O)CCCC[C@@H]1CCSS1
- 2-oxoadipate (MNXM263; chebi:57499), C6H6O5, charge -2, SMILES O=C([O-])CCCC(=O)C(=O)[O-]
- CO2 (MNXM13; chebi:16526), CO2, charge 0, SMILES O=C=O
- S-Glutaryldihydrolipoamide (MNXM740468; biggM:S_gtrdhdlp)
EC numbers: 1.2.4.2 (oxoglutarate dehydrogenase (succinyl-transferring))

The same reaction in each source database:
- BiGG OGDE1: CO2 CO2 + S-Glutaryldihydrolipoamide = 2 Oxoadipate C6H6O5 + Lipoamide C8H15NOS2
- BiGG OXOADLR (2 Oxoadipatelipoamde 2 oxidoreductase decarboxylating and acceptor succinylating): CO2 CO2 + S-Glutaryldihydrolipoamide = H+ + 2 Oxoadipate C6H6O5 + Lipoamide C8H15NOS2
